Reduced Pacemaker Activity in SA Node leads to Slowed Heart Rate
Key event relationship 3441, AOP-Wiki
Upstream event: Reduced Pacemaker Activity in SA Node
Downstream event: Slowed Heart Rate

Part of:
- HCN Channel Inhibition leading to Arrhythmias (AOP 562)